MNXR178630: THIFAMP-RXN.c

Reaction: diphosphate + THIS-COAMP-MONOMER = ATP + THIS-MONOMER
Not balanced or not checked.
Compounds:
- diphosphate (MNXM11; chebi:33019), HO7P2, charge -3, SMILES [H]OP(=O)([O-])OP(=O)([O-])[O-]
- THIS-COAMP-MONOMER (MNXM683602; seedM:cpd29591)
- ATP (MNXM3; chebi:30616), C10H12N5O13P3, charge -4, SMILES NC1=NC=NC2=C1N=CN2[C@@H]1O[C@H](COP(=O)([O-])OP(=O)([O-])OP(=O)([O-])[O-])[C@@H](O)[C@H]1O
- THIS-MONOMER (MNXM683605; seedM:cpd29593)

The same reaction in each source database:
- ModelSEED rxn29007 (THIFAMP-RXN.c): ATP + THIS-MONOMER = PPi + THIS-COAMP-MONOMER
